Metals to JNK signaling pathway
KEGG network element N01407, Homo sapiens
Type: Env factor

## Definition
Metals -> ROS -> MAP3K5 -> MKK4/7 -> JNK -> AP1

## Steps
Step 1: Metals (Arsenic, Cadmium, Cobalt, Chromium, Lead, Iron, Nickel) leads to ROS (Reactive oxygen species).
Step 2: ROS activates MAP3K5.
Step 3: MAP3K5 activates MKK4/7 (MAP2K4, MAP2K7).
Step 4: MKK4/7 activates JNK (MAPK8, MAPK9, MAPK10).
Step 5: JNK activates AP1 (FOS, JUN).

## Perturbants
* C06269 (Metals)  Arsenic
* C01413 (Metals)  Cadmium
* C19171 (Metals)  Cobalt
* C06268 (Metals)  Chromium
* C06696 (Metals)  Lead
* C00023 (Metals)  Iron
* C00291 (Metals)  Nickel

## Metabolites
* Reactive oxygen species (C22381)

## Genes
* MAP3K5; mitogen-activated protein kinase kinase kinase 5 (GeneID 4217)
* MAP2K4; mitogen-activated protein kinase kinase 4 (GeneID 6416)
* MAP2K7; mitogen-activated protein kinase kinase 7 (GeneID 5609)
* MAPK8; mitogen-activated protein kinase 8 (GeneID 5599)
* MAPK9; mitogen-activated protein kinase 9 (GeneID 5601)
* MAPK10; mitogen-activated protein kinase 10 (GeneID 5602)
* FOS; Fos proto-oncogene, AP-1 transcription factor subunit (GeneID 2353)
* JUN; Jun proto-oncogene, AP-1 transcription factor subunit (GeneID 3725)

## Network maps
* Other MAPK signaling (cancer) (nt06211)

## Pathways
* Chemical carcinogenesis - reactive oxygen species (hsa05208)

## Diseases
* Renal cell carcinoma (H00021)
* Prostate cancer (H00024)
* Non-small cell lung cancer (H00014)
* Small cell lung cancer (H00013)
* Hepatocellular carcinoma (H00048)
* Nasopharyngeal cancer (H00054)

## References
* Storz P. Reactive oxygen species in tumor progression. Front Biosci 10:1881-96 (2005) doi:10.2741/1667
* Liou GY and Storz P. Reactive oxygen species in cancer. Free Radic Res 44:479-96 (2010) doi:10.3109/10715761003667554
* Kirtonia A et al. The multifaceted role of reactive oxygen species in tumorigenesis. Cell Mol Life Sci 77:4459-4483 (2020) doi:10.1007/s00018-020-03536-5
